Ginsenoside Rh4 Suppressed Metastasis of Lung Adenocarcinoma via Inhibiting JAK2/STAT3 Signaling
Ginsenoside Rh4 Suppressed Metastasis of Lung Adenocarcinoma via Inhibiting JAK2/STAT3 Signaling. Yan Zhang, et al. Int J Mol Sci. 2022 Feb;23(4):2018. PMC8879721, F8

Proposed molecular mechanism of the anti-LAC activity of Rh4. Rh4 inhibited the proliferation of LAC cells via triggering cell cycle arrest in G1 phase and suppressing the EMT procedure by blocking JAK2/STAT3 signaling pathway.

Automatic matches of the figure's words to Homo sapiens gene names (unchecked): JAK2, STAT3, CDH2, CCND1, CDK4
Automatic matches of the figure's words to Mus musculus gene names (unchecked): Jak2, Stat3, Cdh2, Ccnd1, Cdk4
